Ortholog: netrin 4
KEGG ortholog K06845
Symbol: NTN4

Pathways:
* Axon guidance (map04360)

Genes in model organisms:
* Homo sapiens (human): NTN4
* Mus musculus (house mouse): Ntn4
* Rattus norvegicus (rat): Ntn4
* Danio rerio (zebrafish): si:dkey-202e22.2, ntn4

References:
* Koch M et al. A novel member of the netrin family, beta-netrin, shares homology with the beta chain of laminin: identification, expression, and functional characterization. J Cell Biol 151:221-34 (2000) doi:10.1083/jcb.151.2.221
